Photoinduced Alcohol and Ketone Generation from Alkoxyaroylsilanes: Mechanistic Insights into Competing Radical Pathways
Photoinduced Alcohol and Ketone Generation from Alkoxyaroylsilanes:
Mechanistic Insights into Competing Radical Pathways. Yang Cheng, et al. JACS Au. 2025 Nov 28;5(12). PMC12728622, F4

Free energy diagram of (A) the photoinduced ketone generation pathway, (B) photodeprotection of the alcohol reaction pathway for 1c, and (C) the proposed photochemical reaction mechanism of 1c
